Pathway figure: Interleukin-8 (CXCL8) is expressed by angiogenic cell precursors (ACPs), and activates the canonical NFKB pathway, resulting in gene transcription and protein synthesis necessary for memory formation and consolidation
Paper: Angiogenic Cell Precursors and Neural Cell Precursors in Service to the Brain–Computer Interface. Fraser C. Henderson, et al. Cells. 2025 Aug;14(15). PMC12346536, F3
Automatic matches of the figure's words to Homo sapiens gene names (unchecked): CXCR1, CXCR2, CXCL8, EGR2, BDNF

Caption: Interleukin-8 (CXCL8) is expressed by angiogenic cell precursors (ACPs), and activates the canonical NF-κB pathway, resulting in gene transcription and protein synthesis necessary for memory formation and consolidation. Created in BioRender. Tuchman, K. (2025) https://BioRender.com/u2icrk5
